Signalling family: INSULIN signalling
Organism: Mus musculus
Source: CellChatDB v2

Ligand -> receptor pairs (+ joins subunits):
- Ins1 -> Insr (secreted signaling; KEGG: mmu04910; PMID 24633815)
- Ins2 -> Insr (secreted signaling; KEGG: mmu04911; PMID 24633815)

Soluble agonists: Gpc4
Co-inhibitory receptors: Enpp1, Ptprf
Ligand-side genes: Ins1 (Insulin-1); Ins2 (Insulin-2)
Receptor genes: Insr (Insulin receptor)